Type: protein
Organism: Homo sapiens

Curated causal relations that act on it:
1. FOXO3 (Forkhead box protein O3) increases the expression of [this protein] by transcriptional regulation (indirect).
  Evidence (PMID 17975019; Mus musculus, ovary): Our finding that FOXO3 regulates the expression of [this protein] and enhances its transcriptional activity indicates that it is the repression of FOXO3 by PRL acting through RS that prevents [this protein] expression in the ovary and causes follicular death.

Regulated entity: GALT
Identifier: P07902
Protein name: Galactose-1-phosphate uridylyltransferase